Relations of Homo sapiens DPH6 in Comparative Toxicogenomics Database, through Pathway Commons
Gene-to-gene relations here were derived automatically, often by joining two papers through a shared chemical. They need not mean that one gene acts on the other.

DPH6 has its expression controlled by NOG [PMID 27188386].
DPH6 is affected by (-)-epigallocatechin 3-gallate [PMID 22079256]; Aflatoxin B2 alpha [PMID 30157460]; CGP 52608 [PMID 28238834]; acrylamide [PMID 32763439]; aflatoxin B1 [PMID 19770486, 22100608, 30157460]; all-trans-retinoic acid [PMID 33167477]; aristolochic acid A [PMID 33212167]; benzo[a]pyrene [PMID 19770486, 20064835, 20106945, 21632981, 21715664, 30157460]; benzo[e]pyrene [PMID 30157460]; bisphenol A [PMID 31601247]; butanal [PMID 26079696]; chromium(6+) [PMID 30690063]; cisplatin [PMID 27392435, 27594783]; cyclosporin A [PMID 20106945, 25562108, 27989131]; dorsomorphin [PMID 27188386]; ethyl methanesulfonate [PMID 23649840]; irinotecan [PMID 18927307]; methapyrilene [PMID 30157460]; methyl methanesulfonate [PMID 23649840]; methylmercury chloride [PMID 28001369]; ozone [PMID 35430440]; pentanal [PMID 26079696]; phenylmercury acetate [PMID 26272509, 27188386]; potassium chromate [PMID 22079256, 22714537]; quercetin [PMID 21632981].
DPH6 is affected by sodium arsenite [PMID 29319823]; temozolomide [PMID 31758290]; testosterone [PMID 33359661].
DPH6 is in a complex with RORA.